CGB8 (Homo sapiens): relations recorded in Comparative Toxicogenomics Database (part 1 of 2)
Gene-to-gene relations here were derived automatically, often by joining two papers through a shared chemical. They need not mean that one gene acts on the other.

CGB8 catalyses a step that follows the step catalysed by ADCYAP1 [PMID 7733904, 19541795]; ADIPOQ [PMID 18931039, 19541795]; ADRB1 [PMID 11562432, 12761341, 14502278, 14730417, 15060759, 17200720 and 3 more]; ADRB2 [PMID 10516654, 10952688, 11562432, 12920204, 14730417, 16036225 and 7 more]; ADRB3 [PMID 10952688, 14730417, 19541795]; AKR1C3 [PMID 16263811, 19010312, 20036328, 26049154, 26377646]; ALPP [PMID 1495895, 22429990, 26049154, 26377646]; AR [PMID 22107839, 26049154, 26377646]; AVP [PMID 19541795, 20683494]; AVPR2 [PMID 19541795, 20683494, 33638691]; CALCA [PMID 15297469, 17295025, 18463244, 19541795]; CGA [PMID 19541795, 20378682, 21642635, 21737371, 22451503, 23071612 and 4 more]; CNR1 [PMID 10422789, 11730719, 17953657, 19541795, 27429655]; CNR2 [PMID 17558435, 19541795, 27429655]; CRH [PMID 19541795, 20702571]; CRHR1 [PMID 19541795, 20702571]; CYP11B2 [PMID 12783697, 26049154, 26377646]; CYP17A1 [PMID 21427057, 22429990, 26049154, 26377646, 34536543]; CYP19A1 [PMID 12568797, 16030167, 16054388, 16949385, 22429990, 26049154 and 1 more]; CYP3A7 [PMID 15985487, 22429990]; DRD1 [PMID 19541795]; DRD2 [PMID 17958328, 19541795]; ESR1 [PMID 19541795, 19766106]; ESR2 [PMID 19541795, 19766106]; FSHB [PMID 7655650, 8263139, 15070871, 18535249, 19541795, 22429990 and 3 more].
CGB8 catalyses a step that follows the step catalysed by FSHR [PMID 19541795]; GCG [PMID 19541795, 25191754]; GHRH [PMID 19541795, 22308467]; GIP [PMID 19541795, 25191754]; GIPR [PMID 19541795, 25191754]; GLP1R [PMID 19541795, 25191754]; GNAL [PMID 15598656, 19541795]; GNAS [PMID 11895442, 15598656, 19541795]; GPBAR1 [PMID 17963371, 19541795]; HCAR2 [PMID 17124637, 19541795, 20655299]; HCAR3 [PMID 19237584, 19541795]; HRH1 [PMID 2419744, 19541795]; HRH2 [PMID 9187264, 9681472, 12065605, 19541795]; HSD17B1 [PMID 16054388, 22429990]; HSD17B2 [PMID 16054388, 18855374, 22429990]; HSD17B3 [PMID 17071532, 17158782, 26049154, 26377646]; HSD17B4 [PMID 16054388, 22429990]; HSD17B7 [PMID 16054388, 22429990]; HSD3B1 [PMID 16054388, 26049154, 26377646]; HTR1A [PMID 11356925, 19541795, 20580787]; HTR1B [PMID 11134654, 19541795]; HTR7 [PMID 10720076, 14578406, 19509219, 19541795]; IGF2 [PMID 22429990, 24055520]; IL1B [PMID 8904084, 17709599, 19541795]; IL4 [PMID 12230500, 19541795].
CGB8 catalyses a step that follows the step catalysed by IL6 [PMID 22429990]; LEP [PMID 11342529, 19541795]; LHB [PMID 2667955, 6430271, 7589908, 8263139, 11466222, 19541795 and 7 more]; LHCGR [PMID 19541795]; MTNR1B [PMID 20207350, 26049154, 26377646]; PDE4B [PMID 19541795]; PEBP1 [PMID 19541795, 26670611]; PRL [PMID 956353, 2943108, 8977754, 9334596, 12650681, 26049154 and 1 more]; PTGER2 [PMID 19541795]; PTGER4 [PMID 19541795]; PTHLH [PMID 10600786, 19541795]; SHBG [PMID 16926255, 22429990]; SLC6A2 [PMID 17234900, 19541795]; SLC6A3 [PMID 15764732, 17234900, 19541795]; SLC6A4 [PMID 17234900, 19541795]; SST [PMID 19541795, 22056254]; SSTR2 [PMID 19541795, 22056254]; STS [PMID 16054388, 22429990]; TAAR1 [PMID 19541795]; TNF [PMID 16030167, 22429990]; TSHB [PMID 19541795, 21072367, 21123444]; TSHR [PMID 19541795, 21123444]; VIP [PMID 7733904, 19541795]; VIPR2 [PMID 7733904, 19541795]; WNT5A [PMID 19541795, 20685861].
CGB8 catalyses a step that precedes the step catalysed by ABCC3 [PMID 8263139, 18191855, 19368227, 20130263, 22429990, 22461451 and 2 more]; AGT [PMID 16085667, 18191855, 18832102, 19368227, 19541795, 20130263 and 12 more]; AKR1C2 [PMID 11158055, 16085667, 18191855, 18832102, 19368227, 19541795 and 12 more]; AKR1C3 [PMID 16085667, 18191855, 18832102, 19010312, 19368227, 19541795 and 15 more]; AKR1C4 [PMID 11158055, 16085667, 18191855, 18832102, 19368227, 19541795 and 12 more]; AKR1D1 [PMID 16085667, 18191855, 18624455, 18832102, 19368227, 19541795 and 12 more]; CGA [PMID 2544411, 7589908, 7655650, 8263139, 11559018, 12207160 and 35 more]; COMT [PMID 22285433, 22429990]; CXCL8 [PMID 15780010, 16085667, 18191855, 18832102, 19368227, 19541795 and 12 more]; CYP19A1 [PMID 9435150, 16024248, 16030167, 16054388, 16569475, 19541795 and 5 more]; CYP1A1 [PMID 10910964, 11186135, 15142886, 15377160, 15507517, 15805301 and 4 more]; CYP1A2 [PMID 10910964, 15961252, 16790556, 22429990]; CYP1B1 [PMID 10910964, 11074351, 15142886, 15285606, 15377160, 15507517 and 6 more]; CYP2C19 [PMID 9714305, 19541795, 20667998, 21427060]; CYP3A4 [PMID 2271712, 2544411, 7589908, 7655650, 8263139, 9047321 and 31 more]; CYP3A5 [PMID 2544411, 7589908, 7655650, 8263139, 11559018, 12207160 and 8 more]; DHRS11 [PMID 22429990, 30926317]; FLG [PMID 2544411, 7589908, 7655650, 8263139, 11559018, 12207160 and 10 more]; FSHB [PMID 2544411, 7589908, 7655650, 8263139, 11559018, 12207160 and 37 more]; HADH [PMID 10600649, 22429990]; HSD17B1 [PMID 16054388, 18855374, 19541795, 20667998, 21427060, 22429990]; HSD17B12 [PMID 16166196, 17280614, 17641292, 19541795, 20667998, 21427060]; HSD17B2 [PMID 16054388, 19541795, 20667998, 21427060, 22429990]; HSD17B4 [PMID 16054388, 19541795, 20667998, 21427060, 22429990]; HSD17B7 [PMID 16054388, 19541795, 20667998, 21427060, 22429990].
CGB8 catalyses a step that precedes the step catalysed by IGF2 [PMID 19541795, 20667998, 21427060, 24055520]; IL4 [PMID 18555068, 23688403]; INHBA [PMID 16085667, 18191855, 18832102, 19368227, 19541795, 20130263 and 12 more]; INS [PMID 11889176, 19541795, 20667998, 21427060]; LHB [PMID 2544411, 7589908, 7655650, 8263139, 11559018, 11889176 and 41 more]; PAEP [PMID 8263139, 17649829, 18191855, 19368227, 20130263, 22429990 and 2 more]; PRL [PMID 2544411, 6643949, 7589908, 7655650, 8263139, 11559018 and 6 more]; SLC22A7 [PMID 15901346, 18555068]; SRD5A1 [PMID 16085667, 18191855, 18832102, 19368227, 19541795, 20130263 and 13 more]; SULT1A1 [PMID 11181495, 16517757, 17433394, 22429990]; SULT1A3 [PMID 11181495, 22429990]; SULT1E1 [PMID 11301044, 18161906, 19646966, 22429990, 23959441]; TGFB1 [PMID 16085667, 18191855, 18635743, 18832102, 19368227, 19541795 and 13 more]; UGT1A1 [PMID 15117964, 15472229, 15593333, 15769885, 16051636, 17898154 and 6 more]; UGT1A10 [PMID 15117964, 15472229, 22429990]; UGT1A3 [PMID 15117964, 15472229, 22429990, 30776358]; UGT1A7 [PMID 15117964, 15502008, 22429990]; UGT1A8 [PMID 15117964, 15472229, 17898154, 22429990]; UGT1A9 [PMID 15472229, 22429990]; UGT2B7 [PMID 15472229, 16051636, 17898154, 22429990].
CGB8 changes the state of ABCG5 [PMID 16085667, 17055487, 18191855, 18832102, 19368227, 19541795 and 12 more]; ABCG8 [PMID 16085667, 17055487, 18191855, 18832102, 19368227, 19541795 and 12 more]; ACYP1 [PMID 8263139, 18191855, 19368227, 20130263, 22429990, 22461451 and 2 more]; ADORA1 [PMID 8263139, 18191855, 19368227, 19698761, 20130263, 22429990 and 2 more]; AGR2 [PMID 8263139, 18191855, 19368227, 20130263, 20531310, 22429990 and 2 more]; AGT [PMID 8263139, 18191855, 19368227, 19698761, 20130263, 22429990 and 2 more]; AHR [PMID 8263139, 10478797, 15026081, 16085667, 16489025, 16675542 and 21 more]; AICDA [PMID 8263139, 18191855, 19139166, 19368227, 20130263, 22429990 and 2 more]; AKT1 [PMID 8263139, 18191855, 19368227, 19435893, 20130263, 22429990 and 2 more]; APP [PMID 8263139, 12182891, 18191855, 19368227, 20130263, 22429990 and 2 more]; AR [PMID 2544411, 6835285, 7589908, 7655650, 8263139, 9182867 and 96 more]; ARF6 [PMID 8263139, 18191855, 19368227, 20130263, 22429990, 22461451 and 2 more]; ARNT [PMID 8263139, 16675542, 18191855, 19368227, 20130263, 22071320 and 5 more]; ARRB2 [PMID 20667998, 22461451, 23347875, 25191754]; ATP4A [PMID 8263139, 18191855, 19368227, 20130263, 22429990, 22461451 and 2 more]; BECN1 [PMID 8263139, 18191855, 19368227, 20130263, 21034808, 22429990 and 2 more]; BID [PMID 8263139, 12574206, 16085667, 16413991, 18191855, 18832102 and 18 more]; BLOC1S1 [PMID 8263139, 18191855, 19368227, 20130263, 22429990, 22461451 and 3 more]; BRCA1 [PMID 8263139, 16417649, 16489025, 18191855, 19368227, 20130263 and 4 more]; BRD8 [PMID 8263139, 18191855, 19368227, 20130263, 22429990, 22461451 and 3 more]; BTRC [PMID 8263139, 18191855, 19368227, 20130263, 22429990, 22461451 and 2 more]; C2CD3 [PMID 8263139, 18191855, 19368227, 20130263, 22429990, 22461451 and 2 more]; CACNA1E [PMID 8263139, 18191855, 19368227, 20130263, 22429990, 22461451 and 2 more]; CACNB3 [PMID 8263139, 18191855, 19368227, 20130263, 22429990, 22461451 and 2 more]; CAD [PMID 8263139, 16675542, 18191855, 19368227, 20130263, 22429990 and 2 more].
CGB8 changes the state of CAPN1 [PMID 8263139, 18191855, 19368227, 20130263, 22429990, 22461451 and 2 more]; CARM1 [PMID 8263139, 18191855, 19368227, 20130263, 20360387, 20667998 and 4 more]; CASP3 [PMID 8263139, 15615701, 16085667, 18191855, 18832102, 19095654 and 20 more]; CASP9 [PMID 8263139, 18191855, 19368227, 20130263, 22429990, 22461451 and 2 more]; CATSPERE [PMID 8263139, 18191855, 19368227, 20130263, 22429990, 22461451 and 2 more]; CBX3 [PMID 8263139, 18191855, 19368227, 20130263, 22429990, 22461451 and 2 more]; CCDC158 [PMID 8263139, 18191855, 19368227, 20130263, 22429990, 22461451 and 2 more]; CCDC47 [PMID 8263139, 18191855, 19368227, 20130263, 22429990, 22461451 and 2 more]; CCL2 [PMID 8263139, 10614622, 16317058, 18191855, 19368227, 20130263 and 3 more]; CCN5 [PMID 8263139, 18191855, 19368227, 20130263, 22429990, 22461451 and 2 more]; CCND1 [PMID 8263139, 9705214, 18191855, 19368227, 19838210, 20130263 and 3 more]; CCNE1 [PMID 8263139, 18191855, 19368227, 20130263, 22429990, 22461451 and 2 more]; CCNG2 [PMID 8263139, 18191855, 19368227, 20130263, 22429990, 22461451 and 2 more]; CD58 [PMID 8263139, 18191855, 19368227, 20130263, 22429990, 22461451 and 2 more]; CDC14A [PMID 8263139, 18191855, 19368227, 20130263, 22429990, 22461451 and 2 more]; CDK2 [PMID 8263139, 9705214, 16085667, 18191855, 18832102, 18850315 and 14 more]; CDK4 [PMID 8263139, 9705214, 18191855, 19368227, 20130263, 22429990 and 2 more]; CDKN1A [PMID 8263139, 9705214, 16085667, 18191855, 18832102, 18850315 and 16 more]; CDKN1B [PMID 16085667, 18191855, 18832102, 18850315, 19368227, 19541795 and 12 more]; CEBPB [PMID 8263139, 17395694, 18191855, 19368227, 20130263, 22429990 and 2 more]; CHD9 [PMID 8263139, 18191855, 19368227, 20130263, 22429990, 22461451 and 2 more]; CHRNA3 [PMID 8263139, 11711029, 18191855, 19368227, 20130263, 22429990 and 2 more]; CHRNA4 [PMID 8263139, 11517245, 16085667, 18191855, 18832102, 19368227 and 13 more]; CHRNB2 [PMID 8263139, 11517245, 16085667, 18191855, 18832102, 19368227 and 13 more]; CHRNB4 [PMID 8263139, 11711029, 18191855, 19368227, 20130263, 22429990 and 2 more].
CGB8 changes the state of CNOT1 [PMID 8263139, 18191855, 19368227, 20130263, 22429990, 22461451 and 2 more]; COG3 [PMID 8263139, 18191855, 19368227, 20130263, 22429990, 22461451 and 2 more]; COMT [PMID 8263139, 18191855, 19368227, 20130263, 22429990, 22461451 and 2 more]; CREBBP [PMID 8263139, 16417649, 17872375, 18191855, 19368227, 19620290 and 12 more]; CRH [PMID 16085667, 18191855, 18832102, 19368227, 19541795, 20130263 and 12 more]; CRHR1 [PMID 16085667, 18191855, 18832102, 19368227, 19541795, 20130263 and 12 more]; CSF2 [PMID 8263139, 16317058]; CTNNB1 [PMID 8263139, 18191855, 19368227, 20130263, 22429990, 22461451 and 3 more]; CTSD [PMID 2278856, 7498097, 7909315, 8263139, 8384872, 8385571 and 9 more]; CXCL1 [PMID 8263139, 16317058]; CXCL12 [PMID 8263139, 18191855, 19368227, 20130263, 20549624, 22429990 and 2 more]; CXCL8 [PMID 2544411, 7589908, 7655650, 8263139, 11559018, 12207160 and 12 more]; CYC1 [PMID 8263139, 18191855, 19368227, 20130263, 22429990, 22461451 and 2 more]; CYP17A1 [PMID 14522586, 16085667, 18191855, 18832102, 19368227, 19541795 and 12 more]; CYP19A1 [PMID 16039845, 16085667]; CYP1A1 [PMID 8263139, 15026081, 15837795, 15964790, 16675542, 18191855 and 7 more]; CYP1B1 [PMID 8263139, 18191855, 19368227, 19563207, 20130263, 22071320 and 4 more]; CYP2A6 [PMID 8263139, 17646279, 18191855, 19368227, 20130263, 22429990 and 2 more]; CYP2C9 [PMID 8263139, 16085667, 18191855, 18832102, 19368227, 19541795 and 13 more]; CYP3A4 [PMID 8263139, 9047321, 18191855, 19368227, 20130263, 22429990 and 2 more]; DEK [PMID 8263139, 18191855, 19368227, 20130263, 22429990, 22461451 and 2 more]; DHRS9 [PMID 8263139, 18191855, 19368227, 20130263, 20404318, 22429990 and 2 more]; DHX30 [PMID 8263139, 18191855, 19368227, 20130263, 22429990, 22461451 and 2 more]; DISC1 [PMID 16293762, 20667998, 22461451, 23347875]; DNAJA3 [PMID 8263139, 18191855, 19368227, 20130263, 22429990, 22461451 and 2 more].
CGB8 changes the state of DNAJB11 [PMID 8263139, 18191855, 19368227, 20130263, 22429990, 22461451 and 2 more]; DNMT1 [PMID 8263139, 18191855, 19368227, 20130263, 20631324, 22429990 and 3 more]; DNMT3B [PMID 8263139, 18191855, 19368227, 20130263, 22429990, 22461451 and 2 more]; DYSF [PMID 8263139, 18191855, 19368227, 20130263, 22429990, 22461451 and 2 more]; E2F1 [PMID 8263139, 18191855, 19368227, 20130263, 22429990, 22461451 and 2 more]; EDN1 [PMID 8263139, 16085667, 18191855, 18832102, 19368227, 19541795 and 13 more]; EFHD2 [PMID 8263139, 18191855, 19368227, 20130263, 22429990, 22461451 and 2 more]; EFR3A [PMID 8263139, 18191855, 19368227, 20130263, 22429990, 22461451 and 2 more]; EGFR [PMID 8263139, 18191855, 19368227, 20130263, 22429990, 22461451 and 2 more]; EIF2S1 [PMID 8263139, 18191855, 19368227, 20130263, 22429990, 22461451 and 2 more]; ENAH [PMID 8263139, 18191855, 19368227, 20130263, 22429990, 22461451 and 2 more]; EP300 [PMID 8263139, 16489025, 18191855, 18487222, 19368227, 20048160 and 13 more]; ERG [PMID 19541795, 20601956, 20667998, 21427060]; ESR1 [PMID 2544411, 7589908, 7655650, 8263139, 8858116, 9048584 and 218 more]; ESR2 [PMID 2544411, 7589908, 7655650, 8263139, 8650195, 9492041 and 84 more]; ESRRG [PMID 8263139, 18191855, 19368227, 20130263, 22429990, 22461451 and 2 more]; EZH2 [PMID 8263139, 18191855, 19368227, 20130263, 22429990, 22461451 and 2 more]; FAS [PMID 8263139, 18191855, 19139166, 19368227, 20130263, 22429990 and 2 more]; FHL2 [PMID 8263139, 15666801, 18191855, 19368227, 20130263, 22429990 and 2 more]; FLNC [PMID 8263139, 18191855, 19368227, 20130263, 22429990, 22461451 and 2 more]; FLT1 [PMID 8263139, 18191855, 19368227, 19828145, 20130263, 22429990 and 2 more]; FOS [PMID 8263139, 17157789, 18191855, 19368227, 20130263, 22429990 and 2 more]; FOXA1 [PMID 8263139, 22258452]; FOXM1 [PMID 8263139, 18191855, 19368227, 20130263, 20208560, 22429990 and 2 more]; FOXO1 [PMID 8263139, 16085667, 18191855, 18832102, 19368227, 19541795 and 13 more].
CGB8 changes the state of FSHB [PMID 2544411, 7589908, 7655650, 8263139, 11559018, 12207160 and 7 more]; G6PC1 [PMID 8263139, 16085667, 18191855, 18832102, 19368227, 19541795 and 13 more]; GAS6 [PMID 8263139, 20048160]; GATA2 [PMID 8263139, 22258452]; GH1 [PMID 8263139, 15772906, 16085667, 18191855, 18832102, 19368227 and 13 more]; GIPC1 [PMID 8263139, 18191855, 19368227, 20130263, 22429990, 22461451 and 2 more]; GLP1R [PMID 20667998, 22461451, 23347875, 25191754]; GLUD1 [PMID 8263139, 18191855, 19368227, 20130263, 22429990, 22461451 and 2 more]; GNA12 [PMID 8263139, 18191855, 19368227, 20130263, 22429990, 22461451 and 2 more]; GNAQ [PMID 8263139, 18191855, 19368227, 20130263, 22429990, 22461451 and 5 more]; GNB3 [PMID 8263139, 18191855, 19368227, 20130263, 22429990, 22461451 and 2 more]; GNRH1 [PMID 8263139, 10566683, 16085667, 18191855, 18832102, 19368227 and 13 more]; GPC4 [PMID 8263139, 18191855, 19368227, 20130263, 22429990, 22461451 and 2 more]; GPER1 [PMID 8263139, 17088055, 18191855, 19368227, 20130263, 21300668 and 6 more]; GPS2 [PMID 8263139, 18191855, 19368227, 19858209, 20130263, 22429990 and 2 more]; GREB1 [PMID 8263139, 18191855, 19368227, 20068169, 20130263, 20846786 and 8 more]; GRK2 [PMID 20667998, 22461451, 23347875, 25191754]; GSK3B [PMID 8263139, 18191855, 19368227, 20130263, 22429990, 22461451 and 2 more]; GSN [PMID 8263139, 18191855, 19368227, 20130263, 22429990, 22461451 and 2 more]; H1-3 [PMID 8263139, 18191855, 19368227, 20130263, 22429990, 22461451 and 2 more]; H19 [PMID 8263139, 17962382, 18191855, 19368227, 20130263, 22429990 and 2 more]; HDAC1 [PMID 8263139, 16489025, 18191855, 19368227, 20130263, 22429990 and 3 more]; HELZ2 [PMID 8263139, 18191855, 19368227, 20130263, 22429990, 22461451 and 3 more]; HNF4A [PMID 8263139, 16085667, 18191855, 18832102, 19368227, 19541795 and 13 more]; HOXA10 [PMID 8263139, 15236964, 15890768, 18191855, 19368227, 20130263 and 3 more].
CGB8 changes the state of HOXB9 [PMID 8263139, 18191855, 19368227, 20130263, 22429990, 22461451 and 2 more]; HOXC6 [PMID 8263139, 18191855, 19368227, 20130263, 22429990, 22461451 and 2 more]; HR [PMID 8263139, 18191855, 19368227, 20130263, 22429990, 22461451 and 2 more]; HRH2 [PMID 20667998, 22461451, 23347875]; HSD11B1 [PMID 2544411, 7589908, 7655650, 8263139, 11559018, 12207160 and 10 more]; HSD17B10 [PMID 8263139, 16085667, 18191855, 18832102, 19368227, 19541795 and 14 more]; HSD17B2 [PMID 8263139, 18191855, 19368227, 20130263, 21972996, 22429990 and 2 more]; HSDL2 [PMID 8263139, 18191855, 19368227, 20130263, 22429990, 22461451 and 2 more]; HSF2 [PMID 8263139, 17395694, 18191855, 19368227, 20130263, 22429990 and 2 more]; HSPA7 [PMID 8263139, 18191855, 19368227, 20130263, 22429990, 22461451 and 2 more]; HSPB1 [PMID 8263139, 11174852, 18191855, 19368227, 19698761, 20130263 and 3 more]; HSPB8 [PMID 8263139, 18191855, 19368227, 20130263, 22071320, 22429990 and 3 more]; HSPH1 [PMID 8263139, 18191855, 19368227, 20130263, 22429990, 22461451 and 2 more]; HTR1A [PMID 8263139, 18191855, 19368227, 20130263, 21990073, 22429990 and 2 more]; IDH3A [PMID 8263139, 18191855, 19368227, 20130263, 22429990, 22461451 and 2 more]; IGF1 [PMID 2544411, 7589908, 7655650, 8263139, 11559018, 12207160 and 24 more]; IGF1R [PMID 8263139, 16024245, 18191855, 19368227, 19815064, 20130263 and 4 more]; IGF2 [PMID 8263139, 16037384, 18191855, 19368227, 20130263, 22429990 and 2 more]; IGFBP1 [PMID 8263139, 16085667, 18191855, 18832102, 19368227, 19541795 and 14 more]; IGFBP2 [PMID 8263139, 15809018, 16085667, 18191855, 18832102, 19368227 and 13 more]; IGFBP3 [PMID 2544411, 7589908, 7655650, 8263139, 11559018, 12207160 and 21 more]; IL11 [PMID 8263139, 16085667, 18191855, 18832102, 19368227, 19541795 and 13 more]; IL12A [PMID 8263139, 16085667, 18191855, 18832102, 19368227, 19541795 and 13 more]; IL12B [PMID 8263139, 16085667, 18191855, 18832102, 19368227, 19541795 and 13 more]; IL1B [PMID 8263139, 16934544, 18191855, 19368227, 20130263, 22429990 and 2 more].